Inositol 1,4,5-trisphosphate 5-phosphatase type II
Organism: Homo sapiens
Source: UniProt family, family

Members (4):
- INPP5B, INPP5J, INPP5K, OCRL